Chaperone/ protein folding/ based on similarity

Organism: Bacillus subtilis 168
Source: SubtiWiki functional category

Parent categories: Information processing > Protein synthesis, modification and degradation

Genes and their functions:
- yacC (BSU_00710): unknown
   product: putative disulfide bond chaperone
   localization: cytoplasm (according to UniProt)
- yvdR (BSU_34500): unknown
   product: subunit of unidentified multidrug transporter
   localization: cell membrane (according to UniProt)
- yvdS (BSU_34490): unknown
   product: subunit of unidentified multidrug transporter
   localization: cell membrane (according to UniProt)
